MNXR99888: Sn-Glycero-3-phospho-1-inositol exchange

Reaction: sn-glycero-3-phospho-1D-myo-inositol [side 1] = sn-glycero-3-phospho-1D-myo-inositol [side 2]
Mass and charge balanced. Transport between compartments.
Compounds:
- sn-glycero-3-phospho-1D-myo-inositol (MNXM1517; chebi:58444), C9H18O11P, charge -1, SMILES O=P([O-])(OC[C@H](O)CO)O[C@@H]1[C@H](O)[C@H](O)[C@@H](O)[C@H](O)[C@H]1O

The same reaction in each source database:
- BiGG EX_g3pi_e (Sn-Glycero-3-phospho-1-inositol exchange): Sn-Glycero-3-phospho-1-inositol [model boundary] = Sn-Glycero-3-phospho-1-inositol [extracellular]
- BiGG G3PIt (Glycero 3 phospho 1 inositol transport extracellular to cytosol): Sn-Glycero-3-phospho-1-inositol [cytosol] = Sn-Glycero-3-phospho-1-inositol [extracellular]
- BiGG G3PItex (Glycero-3-phospho-1-inositol transport via diffusion (extracellular to periplasm)): Sn-Glycero-3-phospho-1-inositol [periplasm] = Sn-Glycero-3-phospho-1-inositol [extracellular]
- Rhea 32915: sn-glycero-3-phospho-1D-myo-inositol(out) = sn-glycero-3-phospho-1D-myo-inositol(in)
- ModelSEED rxn08564 (glycero-3-phospho-1-inositol transport via diffusion (extracellular to periplasm); G3PItex; glycero-3-phospho-1-inositol transport; glycero-3-phospho-1-inositol transport via diffusion): sn-glycero-3-Phospho-1-inositol [inside] = sn-glycero-3-Phospho-1-inositol [outside]
- ModelSEED rxn13292 (glycero-3-phospho-1-inositol transport (extracellular to cytosol); G3PIt; glycero-3-phospho-1-inositol transport; glycero-3-phospho-1-inositol transport via diffusion): sn-glycero-3-Phospho-1-inositol [outside] = sn-glycero-3-Phospho-1-inositol [inside]
